Reaction: L-valine [side 1] + L-isoleucine [side 2] = L-valine [side 2] + L-isoleucine [side 1]
Mass and charge balanced. Transport between compartments.
Compounds:
- L-valine (MNXM199; chebi:57762), C5H11NO2, charge 0, SMILES CC(C)[C@H]([NH3+])C(=O)[O-]
- L-isoleucine (MNXM728337; chebi:58045), C6H13NO2, charge 0, SMILES CC[C@H](C)[C@H]([NH3+])C(=O)[O-]

The same reaction in each source database:
- BiGG: L-Valine [cytosol] + L-Isoleucine [extracellular] = L-Isoleucine [cytosol] + L-Valine [extracellular]
- VMH: L-isoleucine [cytosol] + L-valine [extracellular] => L-isoleucine [extracellular] + L-valine [cytosol]

Names: Amino Acid-Polyamine-Organocation (APC)
EC numbers: 2.A.3.8.1
Source identifiers: BiGG r1659, VMH r1659
MetaNetX MNXR105603
